Organism: Vibrio parahaemolyticus RIMD 2210633
Source: RegPrecise 3
Regulator type: Transcription factor
Regulation mode: repressor
Size: 6 genes in 6 operons
Method: comparative genomics reconstruction; positions are relative to the first gene's start codon

Regulated operons:
Operon COG2030
  Site: AGGATACATGTGTTCGCC at -99 (score 4.5)
  COG2030 (VPA0603): Putative acyl dehydratase, COG2030
Operon fadL
  Site: ACCTCACAGGTGTTCGCT at -183 (score 4.8)
  fadL (VP2213): Long-chain fatty acid transport protein
Operon fabA
  Site: AGCGTACACGTGTTCACT at -52 (score 5.7)
  fabA (VP1591): 3-hydroxydecanoyl-[acyl-carrier-protein] dehydratase (EC 4.2.1.60)
Operon hyIII
  Site: AGCTTACACGTGTACGCT at -65 (score 6.3)
  hyIII (VP3048): COG1272: Predicted membrane protein hemolysin III homolog
Operon lcfH
  Sites: TGAGTACACTTGTTCGCT at -58 (score 4.8); AGCTTACGCCTGTAAGCC at -35 (score 5)
  lcfH (VP0351): putative long-chain-fatty-acid--CoA ligase (EC 6.2.1.3)
Operon OLE1
  Sites: GACTTACACGTGTTCGCT at -63 (score 5.5); AGCGAACAGTTGTTAGCT at -37 (score 5.4)
  OLE1 (VPA0707): Fatty acid desaturase (EC 1.14.19.1)

Regulon: FabR regulon
Biological process: Fatty acid biosynthesis
Effector: Unsaturated acyl-ACP; Unsaturated acyl-CoA
Regulator family: TetR
Regulator locus tag: VP2941
Regulog: FabR - Vibrionales
